Reaction: acetyl-CoA + a 2-deoxystreptamine antibiotic = CoA + an N3-acetyl-2-deoxystreptamine antibiotic
Mass and charge balanced.

The same reaction in each source database:
- MetaCyc: acetyl-CoA + a 2-deoxystreptamine antibiotic => coenzyme A + an N3-acetyl-2-deoxystreptamine antibiotic
- ModelSEED: Acetyl-CoA + Deoxystreptamine-Antib = CoA + H+ + N3-Acetal-deoxystreptamine-antib

Names: 3'-aminoglycoside acetyltransferase; 3-N-aminoglycoside acetyltransferase; AMINOGLYCOSIDE-N3-ACETYLTRANSFERASE-RXN.c; acetyl-CoA:2-deoxystreptamine-antibiotic N3'-acetyltransferase; aminoglycoside N3'-acetyltransferase; aminoglycoside N(3)-acetyltransferase
EC numbers: 2.3.1.81 (aminoglycoside N(3)-acetyltransferase)
Source identifiers: MetaCyc AMINOGLYCOSIDE-N3-ACETYLTRANSFERASE-RXN, ModelSEED rxn19163
MetaNetX MNXR148675
